Gluconeogenesis in Pectobacterium carotovorum subsp. carotovorum (strain PC1)

Class: Carbohydrate biosynthesis

Member: Phosphoenolpyruvate carboxykinase (ATP), gene pckA (PC1_3896), UniProt C6DGE8, EC 4.1.1.49
  oxaloacetate + ATP = phosphoenolpyruvate + ADP + CO2 [RHEA:18617]
  Cofactors: Mn(2+)
  Location: Cytoplasm
  Function: Involved in the gluconeogenesis. Catalyzes the conversion of oxaloacetate (OAA) to phosphoenolpyruvate (PEP) through direct phosphoryl transfer between the nucleoside triphosphate and OAA.
  Evidence for the pathway: by sequence model
Member: Glucose-6-phosphate isomerase, gene pgi (PC1_3768), UniProt C6DFP4, EC 5.3.1.9
  alpha-D-glucose 6-phosphate = beta-D-fructose 6-phosphate [RHEA:11816]
  Location: Cytoplasm
  Function: Catalyzes the reversible isomerization of glucose-6-phosphate to fructose-6-phosphate.
  Evidence for the pathway: by sequence model
